Reaction: (2S)-2-amino-4-deoxychorismate:L-glutamate aminotransferase
KEGG reaction R08956

Equation
2-Amino-2-deoxyisochorismate + L-Glutamate <=> Chorismate + L-Glutamine

Compounds
* L-Glutamate (C00025, C5H9NO4)
* L-Glutamine (C00064, C5H10N2O3)
* Chorismate (C00251, C10H10O6)
* 2-Amino-2-deoxyisochorismate (C18054, C10H11NO5)

Substrate-product pairs
* L-Glutamate / L-Glutamine (RC00010)
* Chorismate / 2-Amino-2-deoxyisochorismate (RC02387)

Pathways
* Phenazine biosynthesis (map00405)
* Biosynthesis of enediyne antibiotics (map01059)
* Metabolic pathways (map01100)
* Biosynthesis of secondary metabolites (map01110)

Modules
* C-1027 benzoxazolinate moiety biosynthesis, chorismate => benzoxazolinyl-CoA (M00826)
* Pyocyanine biosynthesis, chorismate => pyocyanine (M00835)

Enzymes
* 2-amino-4-deoxychorismate synthase (EC 2.6.1.86)

Orthologs
* 2-amino-4-deoxychorismate synthase (phzE, K13063)
* 2-amino-4-deoxychorismate synthase (sgcD, K20159)
* 2-amino-4-deoxychorismate synthase, glutamine amidotransferase component (sgcD1, K21175)

Cross-references
* RHEA: 25515
